Glycolysis in Mycobacterium leprae (strain Br4923)

Class: Carbohydrate degradation

Sub-pathway: D-glyceraldehyde 3-phosphate and glycerone phosphate from D-glucose
Step 2 of 4: Glucose-6-phosphate isomerase, gene pgi (MLBr00150), UniProt B8ZTZ5, EC 5.3.1.9
  alpha-D-glucose 6-phosphate = beta-D-fructose 6-phosphate [RHEA:11816]
  Location: Cytoplasm
  Function: Catalyzes the reversible isomerization of glucose-6-phosphate to fructose-6-phosphate.
  Evidence for the pathway: by sequence model

Sub-pathway: pyruvate from D-glyceraldehyde 3-phosphate
Step 2 of 5: Phosphoglycerate kinase, gene pgk (MLBr00571), UniProt B8ZUP2, EC 2.7.2.3
  (2R)-3-phosphoglycerate + ATP = (2R)-3-phospho-glyceroyl phosphate + ADP [RHEA:14801]
  Location: Cytoplasm
  Evidence for the pathway: by sequence model
Step 3 of 5: 2,3-bisphosphoglycerate-dependent phosphoglycerate mutase, gene gpmA (MLBr02441), UniProt B8ZT86, EC 5.4.2.11
  (2R)-2-phosphoglycerate = (2R)-3-phosphoglycerate [RHEA:15901]
  Evidence for the pathway: by sequence model
